Oxidative phosphorylation in Equus asinus (Donkey) (Equus africanus asinus)

Class: Energy metabolism

Member: Cytochrome c oxidase subunit 1, gene MT-CO1, UniProt P92477, EC 7.1.1.9
  4 Fe(II)-[cytochrome c] + O2 + 8 H(+)(in) => 4 Fe(III)-[cytochrome c] + 2 H2O + 4 H(+)(out) [RHEA:11436]
  Cofactors: heme, Cu cation
  Location: Mitochondrion inner membrane; Multi-pass membrane protein
  Function: Component of the cytochrome c oxidase, the last enzyme in the mitochondrial electron transport chain which drives oxidative phosphorylation. The respiratory chain contains 3 multisubunit complexes succinate dehydrogenase (complex II, CII), ubiquinol-cytochrome c oxidoreductase (cytochrome b-c1 complex, complex III, CIII) and cytochrome c oxidase (complex IV, CIV), that cooperate to transfer electrons derived from NADH and succinate to molecular oxygen, creating an electrochemical gradient over the inner membrane that drives transmembrane transport and the ATP synthase. Cytochrome c oxidase is the component of the respiratory chain that catalyzes the reduction of oxygen to water. Electrons originating from reduced cytochrome c in the intermembrane space (IMS) are transferred via the dinuclear copper A center (CU(A)) of subunit 2 and heme A of subunit 1 to the active site in subunit 1, a binuclear center (BNC) formed by heme A3 and copper B (CU(B)). The BNC reduces molecular oxygen to 2 water molecules using 4 electrons from cytochrome c in the IMS and 4 protons from the mitochondrial matrix.
  Evidence for the pathway: by similarity
